Pathway figure: m6A RNA methylation in MS and ALS
Paper: Neuromodulatory role and therapeutic potential of N6-methyladenosine RNA methylation in neurodegenerative diseases. Jinyu Zhang, et al. Neural Regen Res. 2026 Jun;21(6). PMC13211820, F4
Text mining of the figure suggests these Homo sapiens genes: CCL2, CXCL10, MAFG, C9orf72

Caption: m6A RNA methylation in MS and ALS.MS is an autoimmune disease characterized by the immune system’s attack on myelin in the central nervous system, leading to neuronal damage. T and B cells play crucial roles in this process, with abnormal m⁶A modification afffecting T cell activation in MS. Increased levels of METTL3 promote T cell proliferation, whereas reduced levels of METTL14 impair T cell responses. Both METTL14 and RMB39B are involved in regulating B cell activation and antibody production. Additionally, PRRC2A and PRRC2B control the differentiation of oligodendrocyte precursor cells into mature oligodendrocytes, a process influenced by m6A levels. MicroRNAs such as miR-155 and miR-146a, modulate neuroinflammation, while miR-21 limits T cell function and immune attacks. METTL3 also regulates miRNA stability, which affects immune responses and contributes to neural damage. Damage to the BBB allows immune cells to invade the CNS and activate astrocytes, which in turn secrete chemokines such as CCL2 and CXCL10, exacerbating inflammation. Reactive astrocytes exhibit altered expression of NRF2 and MAFG, which promotes pro-inflammatory responses. T cells influence astrocyte activity through the release of cytokines such as IL-10 and GM-CSF. ALS is a neurodegenerative disease characterized by motor neuron loss and muscle weakness. Accumulation of TDP-43 leads to mitochondrial dysfunction, binds to mitochondrial mRNA, inhibits the expression of complex I, and accelerates neuronal death. TDP-43 also activates p53, contributing to neuronal damage. m6A modification enhances TDP-43 translation and neurotoxicity through YTHDF proteins, while increased m6A levels can reduce the accumulation of C9ORF72 repeat RNA. lncRNAs such as NEAT1 and MALAT1 regulate TDP-43 aggregation and ALS-related pathways. The m6A modification of these lncRNAs by METTL3 stabilizes them, which enhances neuroprotection. MicroRNAs such as miR-9, miR-155, and miR-124, are critical for neuronal survival. Microglia can exacerbate damage by releasing pro-inflammatory cytokines such as TNF-α and IL-1β. Regulating miR-146a in astrocytes can restore their function and improve motor neuron dynamics. BMP4 promotes astrocyte activation, and inhibiting its signaling pathway can reduce activation and improve motor function. Ultimately, astrocytes protect neurons by limiting TDP-43 aggregation and secreting neurotrophic factors. Created with BioRender.com. ALS: Amyotrophic lateral sclerosis; BBB: blood–brain barrier; BMP4: bone morphogenetic protein 4; C9orf72: chromosome 9 open reading frame 72; CCL2: C–C motif chemokine ligand 2; CXCL10: C–X–C motif chemokine ligand 10; GM-CSF: granulocyte-macrophage colony-stimulating factor; IFN-γ: interferon-gamma; IL-10: interleukin-10; IL-1β: interleukin-1 beta; IL-6: interleukin-6; lncRNAs: long non-coding RNAs; m6A: N6-methyladenosine; MAFG: musculoaponeurotic fibrosarcoma oncogene homolog G; MALAT1: metastasis-associated lung adenocarcinoma transcript 1; MAT2α: methionine adenosyltransferase 2 alpha; METTL14: methyltransferase-like 14; METTL3: methyltransferase-like 3; miR-124: microRNA-124; miR-146a: microRNA-146a; miR-155: microRNA-155; miR-21: microRNA-21; miR-9: microRNA-9; MS: multiple sclerosis; NEAT1: nuclear paraspeckle assembly transcript 1; NRF2: nuclear factor erythroid 2-related factor 2; p53: tumor protein p53; PRRC2A: proline-rich coiled-coil 2A; PRRC2B: proline-rich coiled-coil 2B; RBM39B: RNA-binding motif protein 39B; RBMX: RNA-binding motif protein X-linked; TDP-43: TAR DNA-binding protein 43; TGF-β: transforming growth factor beta; TNF-α: tumor necrosis factor-alpha; YTHDF: YTH domain-containing family protein
